# acetic-ester acetylhydrolase
KEGG reaction R00628

## Equation
Acetic ester + H2O <=> Alcohol + Acetate

## Compounds
- H2O (C00001, H2O)
- Acetate (C00033, C2H4O2)
- Alcohol (C00069, HOR)
- Acetic ester (C01883, C2H3O2R)

## Substrate-product pairs
- Alcohol / Acetic ester (RC00339)
- Acetate / Acetic ester (RC00342)

## Enzymes
- acetylesterase (EC 3.1.1.6)

## Comment
- general reaction

## Cross-references
- RHEA: 12960
